# H2O (part 9 of 15)
KEGG compound C00001

## Reactions
- Valproic acid + NADPH + H+ + Oxygen <=> 5-Hydroxyvalproic acid + NADP+ + H2O (R08326, EC 1.14.14.-)
- Valproic acid + NADPH + H+ + Oxygen <=> 3-Hydroxyvalproic acid + NADP+ + H2O (R08327, EC 1.14.14.-)
- 2-Oxoadipate + Acetyl-CoA + H2O <=> (R)-(Homo)2-citrate + CoA (R08331, EC 2.3.3.-)
- 2-Oxopimelate + Acetyl-CoA + H2O <=> (R)-(Homo)3-citrate + CoA (R08332, EC 2.3.3.-)
- Citalopram + Oxygen + H2O <=> Citalopram aldehyde + Dimethylamine + Hydrogen peroxide (R08346, EC 1.4.3.4)
- Demethylcitalopram + Oxygen + H2O <=> Citalopram aldehyde + Methylamine + Hydrogen peroxide (R08347, EC 1.4.3.4)
- Didemethylcitalopram + H2O + Oxygen <=> Citalopram aldehyde + Ammonia + Hydrogen peroxide (R08348, EC 1.4.3.4)
- Citalopram aldehyde + H2O + Oxygen <=> Citalopram propionic acid + Hydrogen peroxide (R08349, EC 1.2.3.1)
- Trypanothione + H2O <=> Glutathione + Glutathionylspermidine (R08350, EC 3.5.1.-)
- Homotrypanothione + H2O <=> Glutathione + Glutathionylaminopropylcadaverine (R08351, EC 3.5.1.-)
- Tryparedoxin + ROOH <=> Tryparedoxin disulfide + H2O + ROH (R08360, EC 1.11.1.-)
- Trypanothione + ROOH <=> Trypanothione disulfide + H2O + ROH (R08362, EC 1.11.1.-)
- 2'-Deoxyribonucleoside diphosphate + Tryparedoxin disulfide + H2O <=> Ribonucleoside diphosphate + Tryparedoxin (R08363, EC 1.17.4.1)
- 2'-Deoxyribonucleoside diphosphate + Trypanothione disulfide + H2O <=> Ribonucleoside diphosphate + Trypanothione (R08364, EC 1.17.4.1)
- D-Galactosamine 6-phosphate + H2O <=> D-Tagatose 6-phosphate + Ammonia (R08365, EC 3.5.99.-)
- trans,trans-Farnesyl diphosphate + H2O <=> Nerolidol + Diphosphate (R08374, EC 4.2.3.48)
- 9-cis-Retinal + Oxygen + H2O <=> 9-cis-Retinoic acid + Hydrogen peroxide (R08384, EC 1.2.3.1)
- 9-cis-Retinal + NAD+ + H2O <=> 9-cis-Retinoic acid + NADH + H+ (R08385, EC 1.2.1.36)
- Retinyl ester + H2O <=> 11-cis-Retinol + Fatty acid (R08388, EC 3.1.1.64)
- Retinoate + [Reduced NADPH---hemoprotein reductase] + Oxygen <=> all-trans-18-Hydroxyretinoic acid + [Oxidized NADPH---hemoprotein reductase] + H2O (R08390, EC 1.14.14.1, 1.14.14.-)
- Retinoate + NADPH + H+ + Oxygen <=> all-trans-5,6-Epoxyretinoic acid + NADP+ + H2O (R08391, EC 1.14.14.1, 1.14.14.-)
- Retinoate + [Reduced NADPH---hemoprotein reductase] + Oxygen <=> all-trans-4-Hydroxyretinoic acid + [Oxidized NADPH---hemoprotein reductase] + H2O (R08392, EC 1.14.14.1, 1.14.14.-)
- Geranyl diphosphate + H2O <=> Geraniol + Diphosphate (R08396, EC 3.1.7.11, 3.1.7.3)
- DNA 2,6-diamino-5-formamido-3,4-dihydro-4-oxopyrimidine <=> DNA containing guanine + H2O (R08403, EC 4.3.2.4)
- 1-Methylnicotinamide + Oxygen + H2O <=> N1-Methyl-2-pyridone-5-carboxamide + Hydrogen peroxide + H+ (R08408, EC 1.2.3.1)
- Tyramine + 3,4-Dihydroxybenzaldehyde <=> Norcraugsodine + H2O (R08436)
- 4'-O-Methylnorbelladine + [Reduced NADPH---hemoprotein reductase] + Oxygen <=> N-Demethylnarwedine + [Oxidized NADPH---hemoprotein reductase] + 2 H2O (R08440, EC 1.14.19.-)
- (S)-Autumnaline + NADPH + Oxygen + H+ <=> Isoandrocymbine + NADP+ + 2 H2O (R08448, EC 1.14.21.-)
- N-Formyldemecolcine + H2O <=> Demecolcine + Formate (R08451)
- Limonin + H2O <=> Limonoate A-ring-lactone (R08462, EC 3.1.1.36)
- Cholesterol + Oxygen + 2 H+ + 2 Reduced adrenal ferredoxin <=> Cholest-5-ene-3beta,26-diol + H2O + 2 Oxidized adrenal ferredoxin (R08505, EC 1.14.15.15)
- 17alpha-Hydroxypregnenolone + [Reduced NADPH---hemoprotein reductase] + Oxygen <=> Dehydroepiandrosterone + Acetate + [Oxidized NADPH---hemoprotein reductase] + H2O (R08517, EC 1.14.14.32)
- 17alpha-Hydroxyprogesterone + [Reduced NADPH---hemoprotein reductase] + Oxygen <=> Androstenedione + Acetate + [Oxidized NADPH---hemoprotein reductase] + H2O (R08518, EC 1.14.14.32)
- [Thyroglobulin]-3,5-diiodo-L-tyrosine + [Thyroglobulin]-3-iodo-L-tyrosine + Hydrogen peroxide <=> Thyroglobulin triiodothyronine + Thyroglobulin dehydroalanine + 2 H2O (R08522, EC 1.11.1.8)
- 2 [Thyroglobulin]-3,5-diiodo-L-tyrosine + Hydrogen peroxide <=> [Thyroglobulin]-L-thyroxine + Thyroglobulin dehydroalanine + 2 H2O (R08523, EC 1.11.1.8)
- Arachidonate + Oxygen <=> Leukotriene A4 + H2O (R08527, EC 1.13.11.34)
- (+)-Bornyl diphosphate + H2O <=> (+)-Borneol + Diphosphate (R08529, EC 3.1.7.3)
- trans,trans-Farnesyl diphosphate + 2 H2O <=> Geosmin + Diphosphate + Acetone (R08543, EC 4.1.99.16, 4.2.3.22)
- D-Fructose 1-phosphate + H2O <=> D-Fructose + Orthophosphate (R08548, EC 3.1.3.68)
- (R)-Lactate + N-Acetyl-D-glucosamine 6-phosphate <=> N-Acetylmuramic acid 6-phosphate + H2O (R08555, EC 4.2.1.126)
- 2-Amino-3,7-dideoxy-D-threo-hept-6-ulosonic acid + H2O + NAD+ <=> 3-Dehydroquinate + Ammonia + NADH + H+ (R08569, EC 1.4.1.24)
- D-Glyceraldehyde + H2O + Oxidized ferredoxin <=> D-Glycerate + H+ + Reduced ferredoxin (R08571, EC 1.2.7.5)
- Futalosine + H2O <=> Dehypoxanthine futalosine + Hypoxanthine (R08587, EC 3.2.2.26)
- N-Acetyl-4-O-acetylneuraminate + H2O <=> N-Acetylneuraminate + Acetate (R08600, EC 3.1.1.53)
- N-Acetyl-9-O-acetylneuraminate + H2O <=> N-Acetylneuraminate + Acetate (R08601, EC 3.1.1.53)
- S-Palmitoylprotein + H2O <=> Hexadecanoic acid + [Protein]-L-cysteine (R08602, EC 3.1.2.22)
- 3D-3,5/4-Trihydroxycyclohexane-1,2-dione + H2O <=> 5-Deoxy-D-glucuronate (R08603, EC 3.7.1.22)
- Tryptamine + Oxygen + NADPH <=> N-Hydroxyl-tryptamine + H2O + NADP+ (R08604, EC 1.14.13.-)
- Indole-3-acetaldehyde oxime + NADPH + Oxygen + H+ <=> Indole-3-acetaldoxime N-oxide + NADP+ + H2O (R08607, EC 1.14.14.45, 1.14.-.-)
- Indole-3-acetaldoxime N-oxide + L-Cysteine <=> S-(Indolylmethylthiohydroximoyl)-L-cysteine + H2O (R08608)
- 5-Hydroxymethyluracil + 2-Oxoglutarate + Oxygen <=> Uracil 5-carbaldehyde + Succinate + CO2 + H2O (R08610, EC 1.14.11.6)
- 1,4-beta-D-Mannan + H2O <=> 1,4-beta-D-Mannooligosaccharide + 1,4-beta-D-Mannan (R08612, EC 3.2.1.78)
- beta-D-Mannoside + H2O <=> ROH + D-Mannose (R08613, EC 3.2.1.25)
- 1,4-beta-D-Mannooligosaccharide + H2O <=> D-Mannose + 1,4-beta-D-Mannooligosaccharide (R08614, EC 3.2.1.25)
- UDP-glucuronate + H2O <=> UDP + D-Glucuronate (R08615, EC 2.4.1.17)
- 4-Methylthio-2-oxobutanoic acid + Acetyl-CoA + H2O <=> 2-(2'-Methylthio)ethylmalic acid + CoA (R08619, EC 2.3.3.17)
- 2-Oxo-5-methylthiopentanoic acid + Acetyl-CoA + H2O <=> 2-(3'-Methylthio)propylmalic acid + CoA (R08623, EC 2.3.3.17)
- 2-Oxo-6-methylthiohexanoic acid + Acetyl-CoA + H2O <=> 2-(4'-Methylthio)butylmalic acid + CoA (R08627, EC 2.3.3.17)
- 2-Oxo-7-methylthioheptanoic acid + Acetyl-CoA + H2O <=> 2-(5'-Methylthio)pentylmalic acid + CoA (R08631, EC 2.3.3.17)
- 2-Aminobut-2-enoate + H2O <=> 2-Oxobutanoate + Ammonia (R08637)
- 2-Oxo-8-methylthiooctanoic acid + Acetyl-CoA + H2O <=> 2-(6'-Methylthio)hexylmalic acid + CoA (R08640, EC 2.3.3.17)
- 2-Oxo-9-methylthiononanoic acid + Acetyl-CoA + H2O <=> 2-(7'-Methylthio)heptylmalic acid + CoA (R08644, EC 2.3.3.17)
- L-Aspartate 4-semialdehyde + Glycerone phosphate <=> 3-Amino-4-hydroxybenzoate + Orthophosphate + 2 H2O (R08650)
- L-Phenylalanine + 2 Oxygen + 2 [Reduced NADPH---hemoprotein reductase] <=> (Z)-Phenylacetaldehyde oxime + 2 [Oxidized NADPH---hemoprotein reductase] + CO2 + 3 H2O (R08652, EC 1.14.14.40)
- (Z)-Phenylacetaldehyde oxime + L-Cysteine + NADPH + Oxygen + H+ <=> S-(Phenylacetothiohydroximoyl)-L-cysteine + NADP+ + 2 H2O (R08653, EC 1.14.-.-)
- S-(Phenylacetothiohydroximoyl)-L-cysteine + H2O <=> Phenylacetothiohydroximate + Pyruvate + Ammonia (R08654, EC 4.4.1.-)
- L-Homophenylalanine + 2 Oxygen + 2 NADPH + 2 H+ <=> 3-Phenylpropionaldoxim + 2 NADP+ + CO2 + 3 H2O (R08655, EC 1.14.13.-)
- DL-Glycerol 1-phosphate + H2O <=> Glycerol + Orthophosphate (R08658, EC 3.1.3.21)
- (Z)-4-Hydroxyphenylacetaldehyde oxime + Oxygen + NADPH + L-Cysteine + H+ <=> S-(Hydroxyphenylacetothiohydroximoyl)-L-cysteine + NADP+ + 2 H2O (R08659, EC 1.14.-.-)
- S-(Hydroxyphenylacetothiohydroximoyl)-L-cysteine + H2O <=> p-Hydroxyphenylacetothiohydroximate + Pyruvate + Ammonia (R08660, EC 4.4.1.-)
- L-Valine + 2 Oxygen + 2 [Reduced NADPH---hemoprotein reductase] <=> (E)-2-Methylpropanal oxime + 2 [Oxidized NADPH---hemoprotein reductase] + CO2 + 3 H2O (R08663, EC 1.14.14.38)
- L-Leucine + 2 Oxygen + 2 NADPH + 2 H+ <=> 3-Methylbutyraldehyde oxime + 3 H2O + 2 NADP+ + CO2 (R08664, EC 1.14.13.-)
- Homomethionine + 2 [Reduced NADPH---hemoprotein reductase] + 2 Oxygen <=> 4-Methylthiobutanaldoxime + 2 [Oxidized NADPH---hemoprotein reductase] + CO2 + 3 H2O (R08665, EC 1.14.14.42)
- 4-Methylthiobutanaldoxime + L-Cysteine + [Reduced NADPH---hemoprotein reductase] + Oxygen <=> S-(4-Methylthiobutylthiohydroximoyl)-L-cysteine + [Oxidized NADPH---hemoprotein reductase] + 2 H2O (R08666, EC 1.14.14.43)
- S-(4-Methylthiobutylthiohydroximoyl)-L-cysteine + H2O <=> 4-Methylthiobutylthiohydroximate + Pyruvate + Ammonia (R08667, EC 4.4.1.-)
- Dihomomethionine + 2 [Reduced NADPH---hemoprotein reductase] + 2 Oxygen <=> 5-Methylthiopentanaldoxime + 2 [Oxidized NADPH---hemoprotein reductase] + CO2 + 3 H2O (R08670, EC 1.14.14.42)
- Trihomomethionine + 2 [Reduced NADPH---hemoprotein reductase] + 2 Oxygen <=> 6-Methylthiohexanaldoxime + 2 [Oxidized NADPH---hemoprotein reductase] + CO2 + 3 H2O (R08672, EC 1.14.14.42)
- Tetrahomomethionine + 2 [Reduced NADPH---hemoprotein reductase] + 2 Oxygen <=> 7-Methylthioheptanaldoxime + 2 [Oxidized NADPH---hemoprotein reductase] + CO2 + 3 H2O (R08673, EC 1.14.14.42)
- Pentahomomethionine + 2 [Reduced NADPH---hemoprotein reductase] + 2 Oxygen <=> 8-Methylthiooctanaldoxime + 2 [Oxidized NADPH---hemoprotein reductase] + CO2 + 3 H2O (R08674, EC 1.14.14.42)
- Hexahomomethionine + 2 [Reduced NADPH---hemoprotein reductase] + 2 Oxygen <=> 9-Methylthiononanaldoxime + 2 [Oxidized NADPH---hemoprotein reductase] + CO2 + 3 H2O (R08675, EC 1.14.14.42)
- S-Sulfanylglutathione + Oxygen + H2O <=> Glutathione + Sulfite (R08678, EC 1.13.11.18)
- 2-Oxo acid + Acetyl-CoA + H2O <=> 2-Alkylmalic acid + CoA (R08680, EC 2.3.3.-)
- Amino acid + 2 Oxygen + 2 NADPH + 2 H+ <=> Aldoxime + 2 NADP+ + 3 H2O + CO2 (R08684, EC 1.14.13.-)
- Aldoxime + NADPH + Oxygen + L-Cysteine + H+ <=> S-Alkyl-thiohydroximate + NADP+ + 2 H2O (R08685, EC 1.14.-.-)
- S-Alkyl-thiohydroximate + H2O <=> Thiohydroximic acid + Pyruvate + Ammonia (R08686, EC 4.4.1.-)
- 2-C-Methyl-D-erythritol 2,4-cyclodiphosphate + 2 Reduced ferredoxin <=> 1-Hydroxy-2-methyl-2-butenyl 4-diphosphate + H2O + 2 Oxidized ferredoxin (R08689, EC 1.17.7.1)
- trans,trans-Farnesyl diphosphate + H2O <=> (2E,6E)-Farnesol + Diphosphate (R08697, EC 3.1.7.6)
- Dehydroalanine + H2O <=> Pyruvate + Ammonia (R08698)
- tRNA containing 2-thiouridine + Glycine + Folinic acid + Reduced acceptor <=> tRNA containing 5-carboxymethylaminomethyl-2-thiouridine + Tetrahydrofolate + Acceptor + H2O (R08701)
- tRNA containing 5-carboxymethylaminomethyl-2-thiouridine + Oxygen + H2O <=> tRNA containing 5-(aminomethyl)-2-thiouridine + Glyoxylate + Hydrogen peroxide (R08702, EC 1.5.3.-)
- 4-N-(N-Acetyl-D-glucosaminyl)-protein + H2O <=> N-Acetyl-beta-D-glucosaminylamine + Peptide L-aspartate (R08707, EC 3.5.1.52)
- Chitosan(n+1) + H2O <=> Chitosan(n) + D-Glucosamine (R08715, EC 3.2.1.165)
- G00309 + H2O <=> G00319 + D-Mannose (R08717, EC 3.2.1.24)
- G00595 + H2O <=> G00971 + D-Mannose (R08718, EC 3.2.1.24)
- 7alpha,26-Dihydroxy-4-cholesten-3-one + 2 Oxygen + 2 NADPH + 2 H+ <=> 7alpha-Hydroxy-3-oxo-4-cholestenoate + 2 NADP+ + 3 H2O (R08725)
- Cholest-5-ene-3beta,26-diol + 2 Oxygen + 2 NADPH + 2 H+ <=> 3beta-Hydroxy-5-cholestenoate + 2 NADP+ + 3 H2O (R08726)
- 3beta-Hydroxy-5-cholestenoate + Oxygen + NADPH + H+ <=> 3beta,7alpha-Dihydroxy-5-cholestenoate + NADP+ + H2O (R08727, EC 1.14.14.29)
- Hydroxylamine + 2 Ubiquinone + H2O <=> Nitrite + 2 Ubiquinol (R08757)
- 3alpha,7alpha-Dihydroxy-5beta-cholestan-26-al + Oxygen + 2 H+ + 2 Reduced adrenal ferredoxin <=> 3alpha,7alpha-Dihydroxy-5beta-cholestanate + H2O + 2 Oxidized adrenal ferredoxin (R08760, EC 1.14.15.15)
- 3alpha,7alpha,12alpha-Trihydroxy-5beta-cholestan-26-al + Oxygen + 2 H+ + 2 Reduced adrenal ferredoxin <=> 3alpha,7alpha,12alpha-Trihydroxy-5beta-cholestanoate + H2O + 2 Oxidized adrenal ferredoxin (R08761, EC 1.14.15.15)
- 2 2-Aminophenol + Oxygen <=> 2 6-Iminocyclohexa-2,4-dienone + 2 H2O (R08762, EC 1.10.3.4)
- 6-Hydroxynicotinate + NADH + Oxygen + H+ <=> 2,5-Dihydroxypyridine + NAD+ + CO2 + H2O (R08764, EC 1.14.13.114)
- (R)-3-(4-Hydroxyphenyl)lactate <=> 4-Coumarate + H2O (R08766, EC 4.2.1.-)
- p-Coumaroyl-CoA + CoA + NAD+ + H2O <=> 4-Hydroxybenzoyl-CoA + Acetyl-CoA + NADH + H+ (R08767)
- 2-Polyprenylphenol + NADPH + H+ + Oxygen <=> 2-Polyprenyl-6-hydroxyphenol + NADP+ + H2O (R08768, EC 1.14.13.240, 1.14.13.-)
- 4-Hydroxy-3-polyprenylbenzoate + 2 Reduced [2Fe-2S] ferredoxin + Oxygen + 2 H+ <=> 3,4-Dihydroxy-5-polyprenylbenzoate + 2 Oxidized [2Fe-2S] ferredoxin + H2O (R08770, EC 1.14.15.45, 1.14.13.-)
- 1,8-Cineole + Reduced flavodoxin + Oxygen <=> 6-endo-Hydroxycineole + Oxidized flavodoxin + H2O (R08784, EC 1.14.14.133, 1.14.13.156)
- Geraniol + [Reduced NADPH---hemoprotein reductase] + Oxygen <=> (6E)-8-Hydroxygeraniol + [Oxidized NADPH---hemoprotein reductase] + H2O (R08785, EC 1.14.14.83)
- (S)-Reticuline + [Reduced NADPH---hemoprotein reductase] + Oxygen <=> (S)-Corytuberine + [Oxidized NADPH---hemoprotein reductase] + 2 H2O (R08790, EC 1.14.19.51, 1.14.21.-)
- p-Coumaroyl-CoA + Malonyl-CoA + Hexanoyl-CoA + H2O <=> 1-(4-Hydroxyphenyl)-1-decene-3,5-dione + 3 CoA + 2 CO2 (R08796)
- Feruloyl-CoA + Malonyl-CoA + Hexanoyl-CoA + H2O <=> 1-Dehydro-[6]-gingerdione + 3 CoA + 2 CO2 (R08797)
- p-Coumaroyl-diketide-CoA + p-Coumaroyl-CoA + H2O <=> Bisdemethoxycurcumin + 2 CoA + CO2 (R08807, EC 2.3.1.219)
- p-Coumaroyl-diketide-CoA + Feruloyl-CoA + H2O <=> Demethoxycurcumin + 2 CoA + CO2 (R08808, EC 2.3.1.217)
- Feruloyl-diketide-CoA + p-Coumaroyl-CoA + H2O <=> Demethoxycurcumin + 2 CoA + CO2 (R08809, EC 2.3.1.219)
- Feruloyl-diketide-CoA + Feruloyl-CoA + H2O <=> Curcumin + 2 CoA + CO2 (R08810, EC 2.3.1.217)
- Cinnamoyl-CoA + [Reduced NADPH---hemoprotein reductase] + Oxygen <=> p-Coumaroyl-CoA + [Oxidized NADPH---hemoprotein reductase] + H2O (R08815, EC 1.14.14.91, 1.14.13.11)
- cyclo-Dopa-glucuronylglucoside + Betalamic acid <=> Amaranthin + H2O (R08818)
- cyclo-Dopa 5-O-glucoside + Betalamic acid <=> Betanin + H2O (R08820)
- 2-Carboxy-2,3-dihydro-5,6-dihydroxyindole + Betalamic acid <=> Betanidin + H2O (R08821)
- L-Tyrosine + Betalamic acid <=> Portulacaxanthin II + H2O (R08825)
- Portulacaxanthin II + Oxygen + Dopaxanthin <=> Dopaxanthin + H2O + Dopaxanthin quinone (R08826, EC 1.14.18.-)
- 3,4-Dihydroxy-L-phenylalanine + Betalamic acid <=> Dopaxanthin + H2O (R08827)
- 2 Dopaxanthin + Oxygen <=> 2 Dopaxanthin quinone + 2 H2O (R08828, EC 1.10.3.-)
- 3-Methoxytyramine + Betalamic acid <=> 3-Methoxytyramine-betaxanthin + H2O (R08831)
- 2 Dopamine + Oxygen <=> 2 Dopamine quinone + 2 H2O (R08832, EC 1.10.3.-)
- 2-Descarboxy-cyclo-dopa + Betalamic acid <=> 2-Descarboxy-betanidin + H2O (R08834)
- Dopamine + Betalamic acid <=> Miraxanthin-V + H2O (R08835)
- 4,5-seco-Dopa <=> Betalamic acid + H2O (R08837)
- Benzoate + NADPH + Oxygen <=> Salicylate + NADP+ + H2O (R08838, EC 1.14.13.-)
- Teasterone + [Reduced NADPH---hemoprotein reductase] + Oxygen <=> 7-Oxateasterone + [Oxidized NADPH---hemoprotein reductase] + 2 H2O (R08840, EC 1.14.14.180, 1.14.14.-)
- Typhasterol + [Reduced NADPH---hemoprotein reductase] + Oxygen <=> 7-Oxatyphasterol + [Oxidized NADPH---hemoprotein reductase] + 2 H2O (R08841, EC 1.14.14.180, 1.14.14.-)
- UDP-N-acetylmuramoyl-L-alanyl-D-glutamyl-6-carboxy-L-lysyl-D-alanyl-D-alanine + H2O <=> UDP-N-acetylmuramoyl-L-alanyl-D-gamma-glutamyl-meso-2,6-diaminopimeloyl-D-alanine + D-Alanine (R08850, EC 3.4.17.8)
- (+)-epi-Isozizaene + 2 Reduced [2Fe-2S] ferredoxin + 2 H+ + Oxygen <=> (5S)-Albaflavenol + 2 Oxidized [2Fe-2S] ferredoxin + H2O (R08851, EC 1.14.15.39, 1.14.13.106)
- (5S)-Albaflavenol + 2 Reduced [2Fe-2S] ferredoxin + 2 H+ + Oxygen <=> Albaflavenone + 2 Oxidized [2Fe-2S] ferredoxin + 2 H2O (R08852, EC 1.14.15.39, 1.14.13.106)
- (+)-epi-Isozizaene + 2 Reduced [2Fe-2S] ferredoxin + 2 H+ + Oxygen <=> (5R)-Albaflavenol + 2 Oxidized [2Fe-2S] ferredoxin + H2O (R08853, EC 1.14.15.39, 1.14.13.106)
- (5R)-Albaflavenol + 2 Reduced [2Fe-2S] ferredoxin + 2 H+ + Oxygen <=> Albaflavenone + 2 Oxidized [2Fe-2S] ferredoxin + 2 H2O (R08854, EC 1.14.15.39, 1.14.13.106)
- Undecaprenyl-diphospho-N-acetylmuramoyl-(N-acetylglucosamine)-L-alanyl-gamma-D-glutamyl-L-lysyl-D-alanyl-D-alanine + L-Glutamine + ATP + H2O <=> Undecaprenyl-diphospho-N-acetylmuramoyl-(N-acetylglucosamine)-L-alanyl-D-isoglutaminyl-L-lysyl-D-alanyl-D-alanine + L-Glutamate + ADP + Orthophosphate (R08855, EC 6.3.5.-)
- (S)-2-Hydroxypropylphosphonate + Hydrogen peroxide <=> Fosfomycin + 2 H2O (R08863, EC 1.11.1.23)
- 3-(Hydrohydroxyphosphoryl)pyruvate + Acetyl-CoA + H2O <=> 2-Phosphinomethylmalate + CoA (R08870, EC 2.3.3.18)
- N-Acetyldemethylphosphinothricin + 2 L-Alanine + 3 ATP + H2O <=> N-Acetyldemethylphosphinothricin tripeptide + 3 AMP + 3 Diphosphate (R08872)
- N-Acetylphosphinothricin + H2O <=> L-Phosphinothricin + Acetate (R08874)
- N-Acetylbialaphos + H2O <=> Bialaphos + Acetate (R08876)
- 2'-N-Acetylparomamine + H2O <=> Paromamine + Acetate (R08895, EC 3.5.1.112)
- 5''-Phosphoribostamycin + H2O <=> Ribostamycin + Orthophosphate (R08899, EC 3.1.3.88)
- 2'''-N-Acetyl-6'''-deamino-6'''-hydroxyneomycin C + H2O <=> 6'''-Deamino-6'''-hydroxyneomycin C + Acetate (R08901, EC 3.5.1.113)
- 4-(gamma-L-Glutamylamino)butanoyl-[acp] + Reduced FMN + Oxygen <=> 4-(gamma-L-Glutamylamino)-(2S)-2-hydroxybutanoyl-[acp] + FMN + H2O (R08908, EC 1.14.14.13)
- 2 Flaviolin + 2 Reduced ferredoxin + 2 H+ + Oxygen <=> 3,3'-Biflaviolin + 2 Oxidized ferredoxin + 2 H2O (R08912, EC 1.14.19.69, 1.14.21.7)
- 2 Flaviolin + 2 Reduced ferredoxin + 2 H+ + Oxygen <=> 3,8'-Biflaviolin + 2 Oxidized ferredoxin + 2 H2O (R08913, EC 1.14.19.69, 1.14.21.7)
- Sophoraflavanone B + [Reduced NADPH---hemoprotein reductase] + Oxygen <=> Leachianone G + [Oxidized NADPH---hemoprotein reductase] + H2O (R08922, EC 1.14.14.142, 1.14.13.103)
- Pulegone + [Reduced NADPH---hemoprotein reductase] + Oxygen <=> (+)-Menthofuran + [Oxidized NADPH---hemoprotein reductase] + 2 H2O (R08923, EC 1.14.14.143, 1.14.13.104)
- (-)-Menthone + NADPH + H+ + Oxygen <=> (4R,7S)-7-Isopropyl-4-methyloxepan-2-one + NADP+ + H2O (R08925, EC 1.14.13.105)
- dTDP-4-oxo-2,6-dideoxy-D-glucose + Reduced ferredoxin + H+ <=> dTDP-4-oxo-2,3,6-trideoxy-D-glucose + H2O + Oxidized ferredoxin (R08930, EC 4.2.1.164)
- Cholesterol + Sulfate <=> Cholesterol sulfate + H2O (R08941, EC 3.1.6.2)
- Pregnenolone + Sulfate <=> 3beta-Hydroxypregn-5-en-20-one sulfate + H2O (R08942, EC 3.1.6.2)
- Pregnenolone + NADPH + H+ + Oxygen <=> 7alpha-Hydroxypregnenolone + NADP+ + H2O (R08943, EC 1.14.14.29)
- 11-Deoxycorticosterone + 3 Reduced adrenal ferredoxin + 3 Oxygen <=> Aldosterone + 3 Oxidized adrenal ferredoxin + 4 H2O (R08949, EC 1.14.15.4)
- Dehydroepiandrosterone + Oxygen + [Reduced NADPH---hemoprotein reductase] <=> 7alpha-Hydroxydehydroepiandrosterone + [Oxidized NADPH---hemoprotein reductase] + H2O (R08961, EC 1.14.14.23)
- 2 5,6-Dihydroxyindole-2-carboxylate + Oxygen <=> 2 5,6-Indolequinone-2-carboxylic acid + 2 H2O (R08965, EC 1.14.18.-)
- N-Acyl-L-homoserine lactone + H2O <=> N-Acyl-L-homoserine (R08970, EC 3.1.1.81)
- Pheophorbide a + H2O <=> Pyropheophorbide a + Methanol + CO2 (R08974, EC 3.1.1.82)
- Pheophorbide a + H2O <=> C-13(2)-Carboxypyropheophorbide a + Methanol (R08975, EC 3.1.1.82)
- 7-Isopropyl-4-methyloxepan-2-one + H2O <=> 6-Hydroxy-3,7-dimethyloctanoate (R08979, EC 3.1.1.83)
- 1-Phosphatidyl-D-myo-inositol 4,5-bisphosphate + H2O <=> 1-Phosphatidyl-1D-myo-inositol 5-phosphate + Orthophosphate (R08981, EC 3.1.3.78)
- beta-D-Fructofuranosyl-alpha-D-mannopyranoside 6F-phosphate + H2O <=> beta-D-Fructofuranosyl-alpha-D-mannopyranoside + Orthophosphate (R08982, EC 3.1.3.79)
- 3',5'-Cyclic diGMP + H2O <=> 5'-Phosphoguanylyl(3'->5')guanosine (R08991, EC 3.1.4.52)
- Geranylgeranyl diphosphate + 2 H2O <=> Sclareol + Diphosphate (R08992)
- Geranylgeranyl diphosphate + H2O <=> Geranylgeraniol + Diphosphate (R08993, EC 3.1.7.5)
- Demethylsuberosin + [Reduced NADPH---hemoprotein reductase] + Oxygen <=> Marmesin + [Oxidized NADPH---hemoprotein reductase] + H2O (R08997, EC 1.14.14.66)
- Psoralen + NADPH + Oxygen + H+ <=> Bergaptol + NADP+ + H2O (R08998, EC 1.14.13.-)
- Psoralen + NADPH + Oxygen + H+ <=> Xanthotoxol + NADP+ + H2O (R08999, EC 1.14.14.-)
- (+)-Columbianetin + [Reduced NADPH---hemoprotein reductase] + Oxygen <=> Angelicin + [Oxidized NADPH---hemoprotein reductase] + Acetone + 2 H2O (R09002, EC 1.14.14.148, 1.14.13.115)
- Cardiolipin + H2O <=> Monolysocardiolipin + Fatty acid (R09038, EC 3.1.1.-)
- 4-(beta-D-Glucosyloxy)benzoate + H2O <=> 4-Hydroxybenzoate + D-Glucose (R09039, EC 3.2.1.-)
- Geranylhydroquinone + [Reduced NADPH---hemoprotein reductase] + Oxygen <=> 3''-Hydroxy-geranylhydroquinone + [Oxidized NADPH---hemoprotein reductase] + H2O (R09042, EC 1.14.14.174, 1.14.13.116)
- 3 Cadaverine + 4 Pyruvate <=> 17-Oxosparteine + 4 L-Alanine + 3 H2O (R09048)
- Chlorophyllide + 2 Reduced ferredoxin + ATP + H2O + 2 H+ <=> 3-Vinylbacteriochlorophyllide a + 2 Oxidized ferredoxin + ADP + Orthophosphate (R09053, EC 1.3.7.15)
- 3-Vinylbacteriochlorophyllide a + H2O <=> 3-Hydroxyethylbacteriochlorophyllide a (R09054, EC 4.2.1.165)
- Chlorophyllide + H2O <=> 3-Hydroxyethylchlorophyllide a (R09059, EC 4.2.1.165)
- 3-Hydroxyethylchlorophyllide a + 2 Reduced ferredoxin + ATP + H2O + 2 H+ <=> 3-Hydroxyethylbacteriochlorophyllide a + 2 Oxidized ferredoxin + ADP + Orthophosphate (R09060, EC 1.3.7.15)
- Chlorophyllide + H2O <=> 8-Ethyl-12-methyl-3-vinylbacteriochlorophyllide d + Methanol + CO2 (R09061, EC 3.1.1.100)
- Chlorophyll b + H2O <=> Chlorophyllide b + Phytol (R09068, EC 3.1.1.14)
- 7(1)-Hydroxychlorophyll a + 2 Reduced ferredoxin + 2 H+ <=> Chlorophyll a + 2 Oxidized ferredoxin + H2O (R09071, EC 1.17.7.2)
- N1-Acetylspermidine + Oxygen + H2O <=> Putrescine + 3-Acetamidopropanal + Hydrogen peroxide (R09074, EC 1.5.3.13, 1.5.3.17)
- N8-Acetylspermidine + Oxygen + H2O <=> 1,3-Diaminopropane + N4-Acetylaminobutanal + Hydrogen peroxide (R09075, EC 1.5.3.15)
- Spermine + Oxygen + H2O <=> Spermidine + 3-Aminopropanal + Hydrogen peroxide (R09076, EC 1.5.3.16, 1.5.3.17)
- Spermidine + Oxygen + H2O <=> Putrescine + 3-Aminopropanal + Hydrogen peroxide (R09077, EC 1.5.3.17)
- Putrescine + L-Aspartate 4-semialdehyde + NADPH + H+ <=> Carboxyspermidine + H2O + NADP+ (R09079, EC 1.5.1.43)
- 1,3-Diaminopropane + L-Aspartate 4-semialdehyde + NADPH + H+ <=> Carboxynorspermidine + H2O + NADP+ (R09080, EC 1.5.1.43)
- Reduced FMN + Oxygen <=> Dimethylbenzimidazole + D-Erythrose 4-phosphate + H2O (R09083, EC 1.13.11.79)
- Tetrahydrofolate + Formaldehyde <=> 5,10-Methylenetetrahydrofolate + H2O (R09093)
- Methanol + Coenzyme M <=> 2-(Methylthio)ethanesulfonate + H2O (R09098, EC 2.1.1.246, 2.1.1.90)
- L-Serine + 5,6,7,8-Tetrahydromethanopterin <=> 5,10-Methylenetetrahydromethanopterin + Glycine + H2O (R09099, EC 2.1.2.1)
- 4-Hydroxyphenyl-4-hydroxybenzoate + H2O <=> 4-Hydroxybenzoate + Hydroquinone (R09105, EC 3.1.1.-)
- N-Acetyl-L-citrulline + H2O <=> Acetate + L-Citrulline (R09107, EC 3.5.1.16)
- Geranylgeraniol + [Reduced NADPH---hemoprotein reductase] + Oxygen <=> Plaunotol + [Oxidized NADPH---hemoprotein reductase] + H2O (R09122, EC 1.14.14.146, 1.14.13.110)
- N-Formylmaleamic acid + H2O <=> Maleamate + Formate (R09126, EC 3.5.1.106)
- 2,3,5-Trichlorodienelactone + H2O <=> 2,3,5-Trichloromaleylacetate (R09136, EC 3.1.1.45)
- trans,trans-Farnesyl diphosphate + H2O <=> 8-epi-Cedrol + Diphosphate (R09140, EC 4.2.3.39)
- Trichloroethene + NADH + H+ + Oxygen <=> TCE epoxide + NAD+ + H2O (R09141, EC 1.14.13.25, 1.14.13.-)
- 1,1,1-Trichloroethane + NADH + H+ + Oxygen <=> Trichloroethanol + NAD+ + H2O (R09148, EC 1.14.13.25)
- Trichloroethene + Oxygen + H2O + NADH + H+ <=> Glyoxylate + 3 Hydrochloric acid + NAD+ (R09151, EC 1.14.12.11)
- Trichloroethene + Oxygen + 2 H2O + NADH + H+ <=> 2 Formate + 3 Hydrochloric acid + NAD+ (R09152, EC 1.14.12.11)
- Chloroethane + Oxygen + Reduced acceptor <=> Acetaldehyde + Hydrochloric acid + Acceptor + H2O (R09156, EC 1.14.99.39, 1.13.12.-)
- Trichloroacetate + 2 H2O <=> Oxalate + 3 Hydrochloric acid (R09157, EC 3.8.1.-)
- Pyrene + Oxygen <=> Pyrene-4,5-oxide + H2O (R09167, EC 1.14.-.-)
- Pyrene-4,5-oxide + H2O <=> trans-4,5-Dihydroxy-4,5-dihydropyrene (R09168, EC 3.3.2.-)
- Pyrene + Oxygen <=> Pyrene-1,2-oxide + H2O (R09169, EC 1.14.-.-)
- 1-Hydroxypyrene + Oxygen <=> 1-Hydroxypyrene-6,7-oxide + H2O (R09171, EC 1.14.-.-)
- 1-Hydroxypyrene + Oxygen <=> 1-Hydroxypyrene-7,8-oxide + H2O (R09174, EC 1.14.-.-)
- 1-Methoxypyrene + Oxygen <=> 1-Methoxypyrene-6,7-oxide + H2O (R09178, EC 1.14.-.-)
- 2-Dehydro-3-deoxy-D-xylonate <=> 2,5-Dioxopentanoate + H2O (R09186, EC 4.2.1.141)
- C-9 Reduced nonaketamide <=> Nonaketamide monocyclic intermediate + 2 H2O (R09187, EC 4.2.1.-)
- 6-Methylpretetramide + 2 NADPH + 2 H+ + 2 Oxygen <=> 4-Keto-anhydrotetracycline + 2 NADP+ + 2 H2O (R09190, EC 1.14.13.232, 1.14.13.233)
- ATP + Malonyl-CoA + L-Glutamine + H2O <=> AMP + Diphosphate + Malonamoyl-CoA + L-Glutamate (R09195, EC 6.3.5.-)
- 5a,11a-Dehydrotetracycline + NADPH + H+ + Oxygen <=> 5a,11a-Dehydrooxytetracycline + NADP+ + H2O (R09198, EC 1.14.13.234)
- Benzo[a]pyrene-11,12-epoxide + H2O <=> Benzo[a]pyrene-trans-11,12-dihydrodiol (R09211, EC 3.3.2.-)
- 3-Chloro-2-methyldienelactone + H2O <=> 3-Chloro-2-methylmaleylacetate (R09220, EC 3.1.1.45)
- 2-Chloro-5-methyl-cis-dienelactone + H2O <=> 2-Chloro-5-methylmaleylacetate (R09222, EC 3.1.1.45)
- 4-Methyl-3-oxoadipate-enol-lactone + H2O <=> 4-Methyl-3-oxoadipate (R09226, EC 3.1.1.-)
- 2-Amino-4-nitrotoluene + 3 NADH + 3 H+ <=> 2,4-Diaminotoluene + 3 NAD+ + 2 H2O (R09230, EC 1.7.1.-)
- 2,4-Dinitrotoluene + 3 NADH + 3 H+ <=> 2-Amino-4-nitrotoluene + 3 NAD+ + 2 H2O (R09231, EC 1.7.1.-)
- 2,4-Dinitrotoluene + 3 NADH + 3 H+ <=> 4-Amino-2-nitrotoluene + 3 NAD+ + 2 H2O (R09232, EC 1.7.1.-)
- 4-Methyl-5-nitrocatechol + NADPH + Oxygen + H+ <=> 2-Hydroxy-5-methylquinone + NADP+ + Nitrite + H2O (R09234, EC 1.14.13.210)
- 4-Amino-2-nitrotoluene + 3 NADH + 3 H+ <=> 2,4-Diaminotoluene + 3 NAD+ + 2 H2O (R09235, EC 1.7.1.-)
- cis,cis-2,4-Dihydroxy-5-methyl-6-oxo-2,4-hexadienoate + H2O <=> (S)-Methylmalonate semialdehyde + Pyruvate (R09238, EC 3.7.1.-)
- 2-Amino-4-nitrotoluene + 3 NADPH + 3 H+ <=> 2,4-Diaminotoluene + 3 NADP+ + 2 H2O (R09240, EC 1.7.1.-)
- 2,4-Dinitrotoluene + 3 NADPH + 3 H+ <=> 2-Amino-4-nitrotoluene + 3 NADP+ + 2 H2O (R09241, EC 1.7.1.-)
- 2,4-Dinitrotoluene + 3 NADPH + 3 H+ <=> 4-Amino-2-nitrotoluene + 3 NADP+ + 2 H2O (R09242, EC 1.7.1.-)
- 4-Amino-2-nitrotoluene + 3 NADPH + 3 H+ <=> 2,4-Diaminotoluene + 3 NADP+ + 2 H2O (R09243, EC 1.7.1.-)
- 7,9,12-Octaketide intermediate 2 <=> 7,9,12-Octaketide intermediate 3 + 2 H2O (R09265, EC 4.2.1.-)
- 7,9,12-Decaketide intermediate 2 <=> 7,9,12-Decaketide intermediate 3 + 2 H2O (R09266, EC 4.2.1.-)
- 7,9,12-Decaketide intermediate 5 <=> 7,9,12-Decaketide intermediate 6 + 2 H2O (R09267, EC 4.2.1.-)
- 3,5,7,9,11,13,15,17,19-Nonaoxo-eicosanoyl-[acp] <=> 7,12-Decaketide intermediate 1 + H2O (R09268, EC 4.2.1.-)
- 3,5,7,9,11,13,15,17,19-Nonaoxo-eicosanoyl-[acp] <=> 9,14-Decaketide intermediate 1 + 2 H2O (R09269, EC 2.3.1.235, 4.2.1.-)
- 4-Carboxy-2-hydroxy-6-methoxy-6-oxohexa-2,4-dienoate + H2O <=> (1E)-4-Oxobut-1-ene-1,2,4-tricarboxylate + Methanol (R09273)
- 5,5'-Dehydrodivanillate + Oxygen + NADPH + H+ <=> 2,2',3-Trihydroxy-3'-methoxy-5,5'-dicarboxybiphenyl + NADP+ + H2O + Formaldehyde (R09275)
- 4-[2-(5-Carboxy-2-hydroxy-3-methoxyphenyl)-2-oxoethylidene]-2-hydroxy-2-pentenedioate + H2O <=> 5-Carboxyvanillic acid + 4-Methylene-2-oxoglutarate (R09277)
- 3-Methylfumaryl-CoA + H2O <=> (3S)-Citramalyl-CoA (R09282, EC 4.2.1.153)
- 4-Aminocatechol + H2O <=> Benzene-1,2,4-triol + Ammonia (R09285)
- Aminohydroquinone + H2O <=> Benzene-1,2,4-triol + Ammonia (R09287)
- 3-Nitrophenol + 2 NADH + 2 H+ <=> 3-Hydroxyaminophenol + 2 NAD+ + H2O (R09288, EC 1.7.1.-)
- 7,9,12-Octaketide intermediate 3 <=> Octaketide bicyclic intermediate + H2O (R09305, EC 4.-.-.-)
- (S)-Hemiketal <=> (S)-DNPA + H2O (R09308, EC 4.2.1.-)
- (R)-Hemiketal <=> (R)-DNPA + H2O (R09311)
- Dihydrokalafungin dihydroquinone form + Reduced FMN + Oxygen <=> DHKred-OH + FMN + H2O (R09313, EC 1.14.14.-)
- 6-Deoxydihydrokalafungin + Reduced FMN + Oxygen <=> Dihydrokalafungin + FMN + H2O (R09314, EC 1.14.14.-)
- Methyl-Co(III) corrinoid protein + CoA + CO2 + Reduced ferredoxin <=> Acetyl-CoA + Co(I) corrinoid protein + H2O + Oxidized ferredoxin (R09317, EC 1.2.7.4, 2.3.1.169)
- G13057 + H2O <=> N-Acetyl-D-glucosamine + G13058 (R09323, EC 3.2.1.52)
- Deoxynogalonate + Oxygen <=> Nogalonate + H2O (R09327, EC 1.13.12.22)
- epsilon-Rhodomycin T + H2O <=> 15-Demethoxy-epsilon-rhodomycin + Methanol (R09337, EC 3.1.1.95)
- 15-Demethoxy-epsilon-rhodomycin + Oxygen + 2 Glutathione <=> beta-Rhodomycin + CO2 + H2O + Glutathione disulfide (R09338)
- UWM6 <=> 2,3-Dehydro-UWM6 + H2O (R09342)
- 2,3-Dehydro-UWM6 + L-Isoleucine <=> Jadomycin A + CO2 + H2O (R09344)
- beta-Hydroxyarginine <=> L-Capreomycidine + H2O (R09364, EC 4.2.1.145)
- Se-Methyl-L-selenocysteine + H2O <=> Pyruvate + Ammonia + Methaneselenol (R09366, EC 4.4.1.1, 4.4.1.13)
- Selenite + 4 Glutathione + 2 H+ <=> Selenodiglutathione + Glutathione disulfide + 3 H2O (R09367)
- 2 NADPH + 2 H+ + Methylselenic acid <=> 2 NADP+ + 2 H2O + Methaneselenol (R09372, EC 1.8.1.9)
- 2-Amino-5-formylamino-6-(5-phospho-D-ribosylamino)pyrimidin-4(3H)-one + H2O <=> 2,5-Diamino-6-(5-phospho-D-ribosylamino)pyrimidin-4(3H)-one + Formate (R09374, EC 3.5.1.102)
- 2,5-Diamino-6-(5-phospho-D-ribitylamino)pyrimidin-4(3H)-one + H2O <=> 5-Amino-6-(5'-phospho-D-ribitylamino)uracil + Ammonia (R09377)
- (S)-Limonene + NADH + H+ + Oxygen <=> (4S)-Limonene-1,2-epoxide + NAD+ + H2O (R09385, EC 1.14.13.107)
- (4S)-Limonene-1,2-epoxide + H2O <=> (1R,2R,4S)-Limonene-1,2-diol (R09387, EC 3.3.2.8)
- (S)-Limonene + NADPH + Oxygen + H+ <=> (4S)-Limonene-1,2-epoxide + NADP+ + H2O (R09389, EC 1.14.13.107)
- (1R,4S)-1-Hydroxy-2-oxolimonene + NADPH + Oxygen + H+ <=> (4S)-7-Hydroxy-4-isopropenyl-7-methyl-2-oxo-oxepanone + NADP+ + H2O (R09390, EC 1.14.13.105)
- (R)-Limonene + NADPH + Oxygen + H+ <=> Limonene-1,2-epoxide + NADP+ + H2O (R09393, EC 1.14.13.107)
- L-Isoleucine + 2 Oxygen + 2 [Reduced NADPH---hemoprotein reductase] <=> (E)-2-Methylbutanal oxime + 2 [Oxidized NADPH---hemoprotein reductase] + CO2 + 3 H2O (R09403, EC 1.14.14.39)
- Aflatoxin B1 + Oxygen + NADPH + H+ <=> Aflatoxin Q1 + H2O + NADP+ (R09404, EC 1.14.14.1, 1.14.14.-)
- Aflatoxin B1 + Oxygen + NADPH + H+ <=> Aflatoxin M1 + H2O + NADP+ (R09405, EC 1.14.14.1)
- Aflatoxin M1 + Oxygen + NADPH + H+ <=> Aflatoxin-M1-8,9-epoxide + H2O + NADP+ (R09406, EC 1.14.14.1)
- Aflatoxin B1 + Oxygen + NADPH + H+ <=> Aflatoxin B1-endo-8,9-epoxide + H2O + NADP+ (R09407, EC 1.14.14.1)
- Aflatoxin B1 + Oxygen + NADPH + H+ <=> Aflatoxin B1-exo-8,9-epoxide + H2O + NADP+ (R09408, EC 1.14.14.1, 1.14.14.-)
- Aflatoxin B1-exo-8,9-epoxide + H2O <=> Aflatoxin B1 diol (R09410, EC 3.3.2.9)
- 7,12-Dimethylbenz[a]anthracene + Oxygen + NADPH + H+ <=> 1a,11b-Dihydro-4,9-dimethylbenz[a]anthra[3,4-b]oxirene + H2O + NADP+ (R09416, EC 1.14.14.1)
- 1a,11b-Dihydro-4,9-dimethylbenz[a]anthra[3,4-b]oxirene + H2O <=> trans-3,4-Dihydro-3,4-dihydroxy-7,12-dimethylbenz[a]anthracene (R09417, EC 3.3.2.9)
- trans-3,4-Dihydro-3,4-dihydroxy-7,12-dimethylbenz[a]anthracene + Oxygen + NADPH + H+ <=> (1aalpha,2beta,3alpha,11calpha)-1a,2,3,11c-Tetrahydro-6,11-dimethylbenzo[6,7]phenanthro[3,4-b]oxirene-2,3-diol + H2O + NADP+ (R09418, EC 1.14.14.1)
- 4-(N-Nitrosomethylamino)-1-(3-pyridyl)-1-butanone + Oxygen + NADPH + H+ <=> 4-[(Hydroxymethyl)nitrosoamino]-1-(3-pyridinyl)-1-butanone + H2O + NADP+ (R09421, EC 1.14.14.1, 1.14.14.-)
- 4-(N-Nitrosomethylamino)-1-(3-pyridyl)-1-butanone + Oxygen + NADPH + H+ <=> 4-Hydroxy-4-(methylnitrosoamino)-1-(3-pyridinyl)-1-butanone + H2O + NADP+ (R09423, EC 1.14.14.1, 1.14.14.-)
- 4-(Methylnitrosamino)-1-(3-pyridyl)-1-butanol + Oxygen + NADPH + H+ <=> 1-(Methylnitrosoamino)-4-(3-pyridinyl)-1,4-butanediol + H2O + NADP+ (R09424, EC 1.14.14.1, 1.14.14.-)
- 4-(Methylnitrosamino)-1-(3-pyridyl)-1-butanol + Oxygen + NADPH + H+ <=> alpha-[3-[(Hydroxymethyl)nitrosoamino]propyl]-3-pyridinemethanol + H2O + NADP+ (R09425, EC 1.14.14.1, 1.14.14.-)
